Pathway figure: Ras MAP kinase pathway
Paper: K-Ras protein as a drug target. Frank McCormick. J Mol Med (Berl). 2016;94:253-258. PMC4803814, F1
Possible Homo sapiens genes, matched automatically to the figure's text: SHC1, SHC4, SHC3, SHC2, SOS2, GRB2, SOS1, RAPGEF1, RAPGEF2, RASGRP1, RASGRP2, RASGRP3, RASGRP4, RASGRF1, NRAS, RASAL3, KRAS, RASAL1, RASAL2, RASA1, RASA3, RASA2, HRAS, ARAF, BRAF, RAF1, RALGDS, PIK3CG, PIK3CD, PIK3CA, RGL3, RGL2, KSR1, KSR2, MAP2K1, MAPK13, MAPK1, RPS6KA2, RPS6KA3, RPS6KA1, JUN, FOS, ETS1, ETS2, ELK1, DUSP16, ICMT, RCE1

Caption: a The Ras MAP kinase pathway. b The K-Ras 4B protein
